IML3 (SGD:S000000311)
GO-CAM causal activity model. Organism: Saccharomyces cerevisiae S288C.

Annotated activities:
- IML3 acts in protein localization to chromosome, centromeric region (input ZIP1) [mutant phenotype: PMID 26653857]
- IML3 acts in establishment of meiotic sister chromatid cohesion [mutant phenotype: PMID 19730685]
- IML3 has no recorded molecular function [no data found: GO_REF:0000015]
- IML3 acts in establishment of mitotic sister chromatid cohesion [genetic interaction: PMID 19730685]
- IML3 acts in protein localization to chromosome, centromeric region [mutant phenotype: PMID 16357219]
- IML3 acts in ascospore formation [mutant phenotype: PMID 15241623]
- IML3 acts in meiotic sister chromatid segregation [mutant phenotype: PMID 15241623]
- IML3 acts in maintenance of meiotic sister chromatid cohesion [mutant phenotype: PMID 14752166]
Other statements:
- IML3 (part of outer kinetochore) [direct assay: PMID 12589047]